One subsystem of iIT341, a genome-scale metabolic model of Helicobacter pylori 26695: 1 reaction.

1. NO
   Nitric oxide + Superoxide anion -> Nitrate  (cytosol)
   MetaNetX MNXR101982

Subsystem: Peroxynitrite